TRIM52: innate immunity interactions
Curated in InnateDB. Organism: Homo sapiens.

- APP physically associates with TRIM52 (physical association). protein array, PMID 21832049